Organism: Homo sapiens

Ligands in cell-cell communication lists:
- [this receptor] (Protocadherin gamma-A2): listed by CellChatDB v2, ConnectomeDB2025; PCDH signalling; cell-cell contact; inferred from the human pair; PMID 35253643, 32694982, 25171406
- PCDHA10 (Protocadherin alpha-10): listed by NicheNet v2
- PCDHA2 (Protocadherin alpha-2): listed by NicheNet v2

Receptor: PCDHGA2
Protein name: Protocadherin gamma-A2